Organism: Saccharomyces cerevisiae S288C
Location: Endoplasmic reticulum membrane; Single-pass type III membrane protein
General function: Involved in ER-associated protein catabolic process
Specific function: Required for proper folding and/or the stability of a subset of proteins in the endoplasmic reticulum. Aids the autocatalytic processing of PRB1. Component of glycosylphosphatidylinositol-mannosyltransferase 1 which transfers the first of the 4 mannoses in the GPI-anchor precursors during GPI-anchor biosynthesis. Probably acts by stabilizing the mannosyltransferase GPI14

## Gene Ontology
Component: membrane; organelle membrane; endoplasmic reticulum membrane; cell part
Process: macromolecule metabolic process; macromolecule modification; protein modification process; protein amino acid lipidation; GPI anchor biosynthetic process; metabolic process

## References
PMID 1574125, PMID 17322287, PMID 9090049, PMID 9649520, PMID 14562106, PMID 15635094, PMID 16418276

Protein: Protein PBN1 (PBN1, YCL052C, UniProt P25580); also called Protease B non-derepressible protein 1